EC 1.20.2.1: arsenate reductase (cytochrome c) (BRENDA)
Reaction: arsenite + H2O + 2 oxidized cytochrome c = arsenate + 2 reduced cytochrome c + 2 H+
Class: Oxidoreductases > Acting on phosphorus or arsenic in donors > With a cytochrome as acceptor
Synonyms: aoxA, aoxB, AroA, aroB, As(III) oxidase
MetaCyc pathways: arsenite to oxygen electron transfer

Protein:
- Hydrogenophaga sp., Rhizobium sp., Rhizobium sp. NT-26 [vanden Hoven 2004, Kalimuthu 2014]
- aioB (A4FT62), aioA (A4FT63) (aioB (A4FT62): small subunit aoxA; able to grow on As(III) as sole energy source by oxidizing this metalloid to As(V); aioA (A4FT63): small subunit aoxB; able to grow on As(III) as sole energy source by oxidizing this metalloid to As(V)); Thiomonas sp., Thiomonas sp. 3AS [Duquesne 2008]
- aoxA (B7UB93), aoxB (B7UB94) (aoxA (B7UB93): small subunit aoxA; aoxB (B7UB94): large subunit aoxB); Brucella tritici, Brucella tritici SCII24 [Branco 2009]
- aroA (Q6VAL8); Pseudorhizobium banfieldiae [Santini 2004]
- aroB (Q6VAL9) (subunit aroB); arsenite-oxidising bacterium, arsenite-oxidising bacterium NT-26 [Santini 2007, Santini 2004]

Natural substrates and products:
- arsenite + cytochrome c-551 + H2O -> arsenate + reduced cytochrome c-551 (the bacterium obtains energy from the reaction, required for chemolithoautotrophic growth); Hydrogenophaga sp. [vanden Hoven 2004]
- arsenite + cytochrome c552 + H2O -> arsenate + reduced cytochrome c552 (physiological electron acceptor); arsenite-oxidising bacterium, arsenite-oxidising bacterium NT-26 [Santini 2007]

Substrates and products:
- mediated electrocatalytic voltammetry study. In the absence of arsenite, or the enzyme, cytochrome c552 cofactor exhibits a well-defined single electron reversible response at a Au electrode modified with the long chain mercaptoundecanoic acid, which presents a self-assembled monolayer of negatively charged functional groups to the protein surface. In the presence of arsenite and enzyme a variety of CV waveforms are observed depending on sweep rate and substrate concentration. Arsenite binding is very fast; Rhizobium sp., Rhizobium sp. NT-26 [Kalimuthu 2014]
- arsenite + cytochrome c + H2O -> arsenate + reduced cytochrome c (horse heart cytochrome c serves as an in vitro elelctron acceptor); arsenite-oxidising bacterium, arsenite-oxidising bacterium NT-26 [Santini 2007]
- arsenite + H2O + 2,6-dichlorophenolindophenol -> arsenate + reduced 2,6-dichlorophenolindophenol; Hydrogenophaga sp., Brucella tritici, Brucella tritici SCII24, Pseudorhizobium banfieldiae, arsenite-oxidising bacterium, arsenite-oxidising bacterium NT-26 [vanden Hoven 2004, Branco 2009, Santini 2004]

Cofactors:
- cytochrome c-551 (physiological electron acceptor for the arsenite oxidase); Hydrogenophaga sp. [vanden Hoven 2004]
- cytochrome c552 (native electron transfer partner); Rhizobium sp. [Kalimuthu 2014]
- cytochrome c552 (physiological electron acceptor to the arsenite oxidase, the gene that encodes this protein is located downstream of the arsenite oxidase genes aroBA. Characterisation reveals the presence of a single heme per protein and that the heme redox potential is similar to that of mitochondrial c-type cytochromes); arsenite-oxidising bacterium [Santini 2007]
- iron-sulfur centre (the large subunit aoxB has the [3Fe-4S] cluster-binding motif as well as the residues proposed to bind arsenite); Thiomonas sp. [Duquesne 2008]
- iron-sulfur centre (the small subunit aoxA has a characteristic Tat signal sequence and contains the residues binding the [2Fe-2S] Rieske-type cluster); Thiomonas sp. [Duquesne 2008]
- molybdenum cofactor; Thiomonas sp. [Duquesne 2008]
- molybdenum cofactor (protein contains two molybdenum and 9 or 10 iron atoms per alpha2beta2 unit); Pseudorhizobium banfieldiae, arsenite-oxidising bacterium [Santini 2004]

Metals and ions:
- Iron (protein contains 10.6 mol/alpha3beta3 iron and 2.1 mol/alpha3beta3 molybdenum); Hydrogenophaga sp. [vanden Hoven 2004]
- Iron (protein contains two molybdenum and 9 or 10 iron atoms per alpha2beta2 unit); Pseudorhizobium banfieldiae, arsenite-oxidising bacterium [Santini 2004]
- Molybdenum (protein contains 10.6 mol iron per alpha3beta3 unit and 2.1 mol molybdenum per alpha3beta3 molybdenum); Hydrogenophaga sp. [vanden Hoven 2004]

KM:
- 0.035 mM for arsenite (pH 5.5, temperature not specified in the publication); Hydrogenophaga sp. [vanden Hoven 2004]
- 0.061 mM for arsenite (pH 5.5, temperature not specified in the publication); Pseudorhizobium banfieldiae, arsenite-oxidising bacterium [Santini 2004]

kcat:
- 30.4 s-1 for arsenite (pH 5.5, temperature not specified in the publication); Hydrogenophaga sp. [vanden Hoven 2004]
- 8.6 s-1 for arsenite (pH 5.5, temperature not specified in the publication); Pseudorhizobium banfieldiae, arsenite-oxidising bacterium [Santini 2004]

Specific activity:
- 5.6 µmol/min/mg (pH 5.5, temperature not specified in the publication); Hydrogenophaga sp. [vanden Hoven 2004]

Function:
- physiological function (an aroA disruption mutant does not display arsenite oxidation activity, fails to grow chemolithoautotrophically with arsenite as the electron donor, but is able to grow in presence of 5 mM arsenite); Pseudorhizobium banfieldiae [Santini 2004]
- physiological function (the As(III) oxidation process in Ochrobacterium tritici requires not only the enzyme arsenite oxidase but also the cytochrome c encoded in the operon); Brucella tritici [Branco 2009]
- physiological function (the As(III) oxidation process in Ochrobacterium tritici requires not only the enzyme arsenite oxidase but also the cytochrome c encoded in the operon. An aoxB deletion mutant fails to oxidize As(III) to As(V), but is able to grow in the presence of high arsenite concentrations); Brucella tritici [Branco 2009]

Expression:
- coexpression of genes aoxA, aoxB and cytC independent of the remaining genes of the operon, aoxS and aoxR; Brucella tritici [Branco 2009]
- up-regulated (induced by growth on arsenite); Thiomonas sp. [Duquesne 2008]

Localisation:
- no activity detected in membrane fraction; Brucella tritici [Branco 2009]
- membrane; Thiomonas sp. [Duquesne 2008]
- periplasm; Hydrogenophaga sp., Pseudorhizobium banfieldiae, arsenite-oxidising bacterium, Rhizobium sp. [vanden Hoven 2004, Santini 2004, Kalimuthu 2014]
- soluble; Brucella tritici [Branco 2009]

Variants:
- functional expression in Ochrobacterium tritici 5bvl1, a non-As(III) oxidizer; Brucella tritici [Branco 2009]

Subunits:
- iron-sulfur centre, the large subunit aoxB has the [3Fe-4S] cluster-binding motif as well as the residues proposed to bind arsenite; Thiomonas sp. [Duquesne 2008]
- the small subunit aoxA has a characteristic Tat signal sequence and contains the residues binding the [2Fe-2S] Rieske-type cluster; Thiomonas sp. [Duquesne 2008]
- hexamer (3 * 86000, AroA, + 3 * 16000, AroB, alpha3beta3, SDS-PAGE); Hydrogenophaga sp. [vanden Hoven 2004]
- tetramer (2 * 98000, subunit aroA, plus 2 * 14000, subunit aroB, SDS-PAGE); Pseudorhizobium banfieldiae, arsenite-oxidising bacterium [Santini 2004]

Molecular weight:
- 14000 Da (2 * 98000, subunit aroA, plus 2 * 14000, subunit aroB, SDS-PAGE); Pseudorhizobium banfieldiae, arsenite-oxidising bacterium [Santini 2004]
- 16000 Da (3 * 86000, AroA, + 3 * 16000, AroB, alpha3beta3, SDS-PAGE); Hydrogenophaga sp. [vanden Hoven 2004]
- 219000 Da (gel filtration); Pseudorhizobium banfieldiae, arsenite-oxidising bacterium [Santini 2004]
- 306000 Da (gel filtration); Hydrogenophaga sp. [vanden Hoven 2004]
- 86000 Da (3 * 86000, AroA, + 3 * 16000, AroB, alpha3beta3, SDS-PAGE); Hydrogenophaga sp. [vanden Hoven 2004]
- 98000 Da (2 * 98000, subunit aroA, plus 2 * 14000, subunit aroB, SDS-PAGE); Pseudorhizobium banfieldiae, arsenite-oxidising bacterium [Santini 2004]

pH optimum:
- 5.5 (assay at); Hydrogenophaga sp. [vanden Hoven 2004]
- 6; Brucella tritici [Branco 2009]

Cloning:
- expression in Escherichia coli; Rhizobium sp. [Kalimuthu 2014]
- functional expression in Ochrobacterium tritici 5bvl1, a non-As(III) oxidizer; Brucella tritici [Branco 2009]

Names used:
- aoxA; Brucella tritici [Branco 2009]
- aoxB; Brucella tritici [Branco 2009]
- AroA; Hydrogenophaga sp., Pseudorhizobium banfieldiae [vanden Hoven 2004, Santini 2004]
- aroB; Hydrogenophaga sp., arsenite-oxidising bacterium [vanden Hoven 2004, Santini 2004]
- As(III) oxidase; Brucella tritici [Branco 2009]

References:
[vanden Hoven 2004] vanden Hoven, R.N.; Santini, J.M. Arsenite oxidation by the heterotroph Hydrogenophaga sp. str. NT-14: the arsenite oxidase and its physiological electron acceptor (2004), Biochim. Biophys. Acta, 1656, 148-155.
[Branco 2009] Branco, R.; Francisco, R.; Chung, A.; Morais, P. Identification of an aox system that requires cytochrome c in the highly arsenic-resistant bacterium Ochrobactrum tritici SCII24 (2009), Appl. Environ. Microbiol., 75, 5141-5147.
[Santini 2007] Santini, J.; Kappler, U.; Ward, S.; Honeychurch, M.; vanden Hoven, R.; Bernhardt, P. The NT-26 cytochrome c552 and its role in arsenite oxidation (2007), Biochim. Biophys. Acta, 1767, 189-196.
[Duquesne 2008] Duquesne, K.; Lieutaud, A.; Ratouchniak, J.; Muller, D.; Lett, M.; Bonnefoy, V. Arsenite oxidation by a chemoautotrophic moderately acidophilic Thiomonas sp.: From the strain isolation to the gene study (2008), Environ. Microbiol., 10, 228-237.
[Santini 2004] Santini, J.; Vanden Hoven, R. Molybdenum-containing arsenite oxidase of the chemolithoautotrophic arsenite oxidizer NT-26 (2004), J. Bacteriol., 186, 1614-1619.
[Kalimuthu 2014] Kalimuthu, P.; Heath, M.D.; Santini, J.M.; Kappler, U.; Bernhardt, P.V. Electrochemically driven catalysis of Rhizobium sp. NT-26 arsenite oxidase with its native electron acceptor cytochrome c552 (2014), Biochim. Biophys. Acta, 1837, 112-120.